Swainston2016 - Reconstruction of human metabolic network (Recon 2.2) (BioModels MODEL1603150001): Transport, extracellular (part 11 of 15)
Organism: Homo sapiens
1472 reactions and 242 genes.

952. Y+LAT2 Utilized transport
   sodium(1+) [extracellular space] + L-methionine [cytoplasm] + L-phenylalanine [extracellular space] -> sodium(1+) [cytoplasm] + L-methionine [extracellular space] + L-phenylalanine [cytoplasm]
   Genes: SLC7A6 [HGNC:11064]
   Evidence: PMID 14770309, 14770310

953. Y+LAT2 Utilized transport
   sodium(1+) [extracellular space] + L-serine [cytoplasm] + L-methionine [extracellular space] -> sodium(1+) [cytoplasm] + L-serine [extracellular space] + L-methionine [cytoplasm]
   Genes: SLC7A6 [HGNC:11064]
   Evidence: PMID 14770309, 14770310

954. Y+LAT2 Utilized transport
   sodium(1+) [extracellular space] + L-serine [extracellular space] + L-methionine [cytoplasm] -> sodium(1+) [cytoplasm] + L-serine [cytoplasm] + L-methionine [extracellular space]
   Genes: SLC7A6 [HGNC:11064]
   Evidence: PMID 14770309, 14770310

955. Y+LAT2 Utilized transport
   sodium(1+) [extracellular space] + L-methionine [extracellular space] + L-tryptophan [cytoplasm] -> sodium(1+) [cytoplasm] + L-methionine [cytoplasm] + L-tryptophan [extracellular space]
   Genes: SLC7A6 [HGNC:11064]
   Evidence: PMID 14770309, 14770310

956. Y+LAT2 Utilized transport
   sodium(1+) [extracellular space] + L-methionine [cytoplasm] + L-tryptophan [extracellular space] -> sodium(1+) [cytoplasm] + L-methionine [extracellular space] + L-tryptophan [cytoplasm]
   Genes: SLC7A6 [HGNC:11064]
   Evidence: PMID 14770309, 14770310

957. Y+LAT2 Utilized transport
   sodium(1+) [extracellular space] + L-methionine [extracellular space] + L-phenylalanine [cytoplasm] -> sodium(1+) [cytoplasm] + L-methionine [cytoplasm] + L-phenylalanine [extracellular space]
   Genes: SLC7A6 [HGNC:11064]
   Evidence: PMID 14770309, 14770310

958. Y+LAT2 Utilized transport
   sodium(1+) [extracellular space] + L-methionine [cytoplasm] + L-tyrosine [extracellular space] -> sodium(1+) [cytoplasm] + L-methionine [extracellular space] + L-tyrosine [cytoplasm]
   Genes: SLC7A6 [HGNC:11064]
   Evidence: PMID 14770309, 14770310

959. Y+LAT2 Utilized transport
   sodium(1+) [extracellular space] + L-methionine [extracellular space] + L-tyrosine [cytoplasm] -> sodium(1+) [cytoplasm] + L-methionine [cytoplasm] + L-tyrosine [extracellular space]
   Genes: SLC7A6 [HGNC:11064]
   Evidence: PMID 14770309, 14770310

960. Y+LAT2 Utilized transport
   sodium(1+) [extracellular space] + L-methionine [cytoplasm] + L-proline [extracellular space] -> sodium(1+) [cytoplasm] + L-methionine [extracellular space] + L-proline [cytoplasm]
   Genes: SLC7A6 [HGNC:11064]
   Evidence: PMID 14770309, 14770310

961. Y+LAT2 Utilized transport
   sodium(1+) [extracellular space] + L-methionine [extracellular space] + L-proline [cytoplasm] -> sodium(1+) [cytoplasm] + L-methionine [cytoplasm] + L-proline [extracellular space]
   Genes: SLC7A6 [HGNC:11064]
   Evidence: PMID 14770309, 14770310

962. Y+LAT2 Utilized transport
   sodium(1+) [extracellular space] + L-methionine [cytoplasm] + L-valine [extracellular space] -> sodium(1+) [cytoplasm] + L-methionine [extracellular space] + L-valine [cytoplasm]
   Genes: SLC7A6 [HGNC:11064]
   Evidence: PMID 14770309, 14770310

963. Y+LAT2 Utilized transport
   sodium(1+) [extracellular space] + L-methionine [extracellular space] + L-valine [cytoplasm] -> sodium(1+) [cytoplasm] + L-methionine [cytoplasm] + L-valine [extracellular space]
   Genes: SLC7A6 [HGNC:11064]
   Evidence: PMID 14770309, 14770310

964. Y+LAT2 Utilized transport
   sodium(1+) [extracellular space] + L-threonine [extracellular space] + L-methionine [cytoplasm] -> sodium(1+) [cytoplasm] + L-threonine [cytoplasm] + L-methionine [extracellular space]
   Genes: SLC7A6 [HGNC:11064]
   Evidence: PMID 14770309, 14770310

965. Y+LAT2 Utilized transport
   sodium(1+) [extracellular space] + L-threonine [cytoplasm] + L-methionine [extracellular space] -> sodium(1+) [cytoplasm] + L-threonine [extracellular space] + L-methionine [cytoplasm]
   Genes: SLC7A6 [HGNC:11064]
   Evidence: PMID 14770309, 14770310

966. Amino Acid-Polyamine-Organocation (APC) TCDB:2.A.3.8.15
   L-methionine [cytoplasm] + ornithine [extracellular space] -> ornithine [cytoplasm] + L-methionine [extracellular space]
   Genes: SLC7A9 [HGNC:11067]
   Evidence: PMID 14770309, 14770310

967. Y+LAT2 Utilized transport
   sodium(1+) [extracellular space] + ornithine [cytoplasm] + L-methionine [extracellular space] -> sodium(1+) [cytoplasm] + L-methionine [cytoplasm] + ornithine [extracellular space]
   Genes: SLC7A6 [HGNC:11064]
   Evidence: PMID 14770309, 14770310

968. ornithine transport via diffusion (extracellular to cytosol)
   ornithine [extracellular space] -> ornithine [cytoplasm]
   Genes: SLC7A1 [HGNC:11057] or SLC7A2 [HGNC:11060] or SLC7A3 [HGNC:11061]
   Evidence: PMID 11591158, 11891586, 12049641, 1348489, 14770310, 7534987, 8954799

969. Y+LAT2 Utilized transport
   sodium(1+) [extracellular space] + ornithine [cytoplasm] + L-serine [extracellular space] -> sodium(1+) [cytoplasm] + L-serine [cytoplasm] + ornithine [extracellular space]
   Genes: SLC7A6 [HGNC:11064]
   Evidence: PMID 14770309, 14770310

970. Amino Acid-Polyamine-Organocation (APC) TCDB:2.A.3.8.15
   L-serine [cytoplasm] + ornithine [extracellular space] -> ornithine [cytoplasm] + L-serine [extracellular space]
   Genes: SLC7A9 [HGNC:11067]
   Evidence: PMID 14770309, 14770310

971. Y+LAT2 Utilized transport
   sodium(1+) [extracellular space] + ornithine [cytoplasm] + L-tryptophan [extracellular space] -> sodium(1+) [cytoplasm] + ornithine [extracellular space] + L-tryptophan [cytoplasm]
   Genes: SLC7A6 [HGNC:11064]
   Evidence: PMID 14770309, 14770310

972. Amino Acid-Polyamine-Organocation (APC) TCDB:2.A.3.8.15
   ornithine [extracellular space] + L-tryptophan [cytoplasm] -> ornithine [cytoplasm] + L-tryptophan [extracellular space]
   Genes: SLC7A9 [HGNC:11067]
   Evidence: PMID 14770309, 14770310

973. Y+LAT2 Utilized transport
   sodium(1+) [extracellular space] + ornithine [cytoplasm] + L-phenylalanine [extracellular space] -> sodium(1+) [cytoplasm] + ornithine [extracellular space] + L-phenylalanine [cytoplasm]
   Genes: SLC7A6 [HGNC:11064]
   Evidence: PMID 14770309, 14770310

974. Amino Acid-Polyamine-Organocation (APC) TCDB:2.A.3.8.15
   ornithine [extracellular space] + L-phenylalanine [cytoplasm] -> ornithine [cytoplasm] + L-phenylalanine [extracellular space]
   Genes: SLC7A9 [HGNC:11067]
   Evidence: PMID 14770309, 14770310

975. Y+LAT2 Utilized transport
   sodium(1+) [extracellular space] + ornithine [cytoplasm] + L-tyrosine [extracellular space] -> sodium(1+) [cytoplasm] + ornithine [extracellular space] + L-tyrosine [cytoplasm]
   Genes: SLC7A6 [HGNC:11064]
   Evidence: PMID 14770309, 14770310

976. Amino Acid-Polyamine-Organocation (APC) TCDB:2.A.3.8.15
   ornithine [extracellular space] + L-tyrosine [cytoplasm] -> ornithine [cytoplasm] + L-tyrosine [extracellular space]
   Genes: SLC7A9 [HGNC:11067]
   Evidence: PMID 14770309, 14770310

977. Y+LAT2 Utilized transport
   sodium(1+) [extracellular space] + ornithine [cytoplasm] + L-proline [extracellular space] -> sodium(1+) [cytoplasm] + ornithine [extracellular space] + L-proline [cytoplasm]
   Genes: SLC7A6 [HGNC:11064]
   Evidence: PMID 14770309, 14770310

978. Amino Acid-Polyamine-Organocation (APC) TCDB:2.A.3.8.15
   ornithine [extracellular space] + L-proline [cytoplasm] -> ornithine [cytoplasm] + L-proline [extracellular space]
   Genes: SLC7A9 [HGNC:11067]
   Evidence: PMID 14770309, 14770310

979. Y+LAT2 Utilized transport
   sodium(1+) [extracellular space] + ornithine [cytoplasm] + L-valine [extracellular space] -> sodium(1+) [cytoplasm] + ornithine [extracellular space] + L-valine [cytoplasm]
   Genes: SLC7A6 [HGNC:11064]
   Evidence: PMID 14770309, 14770310

980. Amino Acid-Polyamine-Organocation (APC) TCDB:2.A.3.8.15
   ornithine [extracellular space] + L-valine [cytoplasm] -> ornithine [cytoplasm] + L-valine [extracellular space]
   Genes: SLC7A9 [HGNC:11067]
   Evidence: PMID 14770309, 14770310

981. Y+LAT2 Utilized transport
   sodium(1+) [extracellular space] + ornithine [cytoplasm] + L-threonine [extracellular space] -> sodium(1+) [cytoplasm] + L-threonine [cytoplasm] + ornithine [extracellular space]
   Genes: SLC7A6 [HGNC:11064]
   Evidence: PMID 14770309, 14770310

982. Amino Acid-Polyamine-Organocation (APC) TCDB:2.A.3.8.15
   L-threonine [cytoplasm] + ornithine [extracellular space] -> ornithine [cytoplasm] + L-threonine [extracellular space]
   Genes: SLC7A9 [HGNC:11067]
   Evidence: PMID 14770309, 14770310

983. L-serine/L-threonine Na-dependent exchange (Thr-L in)
   sodium(1+) [extracellular space] + L-serine [cytoplasm] + L-threonine [extracellular space] -> sodium(1+) [cytoplasm] + L-serine [extracellular space] + L-threonine [cytoplasm]
   Genes: SLC1A4 [HGNC:10942] or SLC1A5 [HGNC:10943]
   Evidence: PMID 14530974
   Note: SAB see Kanai and Hediger 2004 (2003), PMID 14530974

984. L-serine via sodium symport
   sodium(1+) [extracellular space] + L-serine [extracellular space] -> sodium(1+) [cytoplasm] + L-serine [cytoplasm]
   Genes: SLC6A14 [HGNC:11047] or SLC38A1 [HGNC:13447] or SLC38A2 [HGNC:13448] or (ACE2 [HGNC:13557] and SLC6A19 [HGNC:27960]) or SLC38A4 [HGNC:14679] or (SLC6A19 [HGNC:27960] and CLTRN [HGNC:29437])
   Evidence: PMID 10747860, 10891391, 10930503, 11325958, 11342143, 11414754

985. L-cystine/glycine exchanger (cystine in)
   L-serine [cytoplasm] + L-cystine [extracellular space] -> L-serine [extracellular space] + L-cystine [cytoplasm]
   Genes: SLC3A1 [HGNC:11025] and SLC7A9 [HGNC:11067]
   Evidence: PMID 14770310
   Note: SAB see PMID 14770310

986. L-serine/L-threonine Na-dependent exchange (Ser-L in)
   sodium(1+) [extracellular space] + L-serine [extracellular space] + L-threonine [cytoplasm] -> sodium(1+) [cytoplasm] + L-serine [cytoplasm] + L-threonine [extracellular space]
   Genes: SLC1A4 [HGNC:10942] or SLC1A5 [HGNC:10943]
   Evidence: PMID 14530974
   Note: SAB see Kanai and Hediger 2004 (2003), PMID 14530974

987. Amino Acid-Polyamine-Organocation (APC) TCDB:2.A.3.8.1
   L-serine [extracellular space] + L-tryptophan [cytoplasm] <-> L-serine [cytoplasm] + L-tryptophan [extracellular space]
   Genes: SLC7A5 [HGNC:11063]
   Evidence: PMID 14770309, 14770310

988. Amino Acid-Polyamine-Organocation (APC) TCDB:2.A.3.8.1
   L-serine [extracellular space] + L-tyrosine [cytoplasm] <-> L-serine [cytoplasm] + L-tyrosine [extracellular space]
   Genes: SLC7A5 [HGNC:11063]
   Evidence: PMID 14770309, 14770310

989. Amino Acid-Polyamine-Organocation (APC) TCDB:2.A.3.8.1
   L-serine [extracellular space] + L-valine [cytoplasm] <-> L-serine [cytoplasm] + L-valine [extracellular space]
   Genes: SLC7A5 [HGNC:11063]
   Evidence: PMID 14770309, 14770310

990. Amino Acid-Polyamine-Organocation (APC) TCDB:2.A.3.8.1
   L-serine [extracellular space] + L-threonine [cytoplasm] <-> L-serine [cytoplasm] + L-threonine [extracellular space]
   Genes: SLC7A5 [HGNC:11063]
   Evidence: PMID 14770309, 14770310

991. Y+LAT2 Utilized transport
   sodium(1+) [extracellular space] + L-serine [cytoplasm] + L-tryptophan [extracellular space] -> sodium(1+) [cytoplasm] + L-serine [extracellular space] + L-tryptophan [cytoplasm]
   Genes: SLC7A6 [HGNC:11064]
   Evidence: PMID 14770309, 14770310

992. Y+LAT2 Utilized transport
   sodium(1+) [extracellular space] + L-serine [extracellular space] + L-tryptophan [cytoplasm] -> sodium(1+) [cytoplasm] + L-serine [cytoplasm] + L-tryptophan [extracellular space]
   Genes: SLC7A6 [HGNC:11064]
   Evidence: PMID 14770309, 14770310

993. Y+LAT2 Utilized transport
   sodium(1+) [extracellular space] + L-serine [cytoplasm] + L-tyrosine [extracellular space] -> sodium(1+) [cytoplasm] + L-serine [extracellular space] + L-tyrosine [cytoplasm]
   Genes: SLC7A6 [HGNC:11064]
   Evidence: PMID 14770309, 14770310

994. Y+LAT2 Utilized transport
   sodium(1+) [extracellular space] + L-serine [extracellular space] + L-tyrosine [cytoplasm] -> sodium(1+) [cytoplasm] + L-serine [cytoplasm] + L-tyrosine [extracellular space]
   Genes: SLC7A6 [HGNC:11064]
   Evidence: PMID 14770309, 14770310

995. Y+LAT2 Utilized transport
   sodium(1+) [extracellular space] + L-serine [cytoplasm] + L-proline [extracellular space] -> sodium(1+) [cytoplasm] + L-serine [extracellular space] + L-proline [cytoplasm]
   Genes: SLC7A6 [HGNC:11064]
   Evidence: PMID 14770309, 14770310

996. Amino Acid-Polyamine-Organocation (APC) TCDB:2.A.3.8.1
   L-tyrosine [extracellular space] + L-proline [cytoplasm] <-> L-proline [extracellular space] + L-tyrosine [cytoplasm]
   Genes: SLC7A5 [HGNC:11063]
   Evidence: PMID 14770309, 14770310

997. Amino Acid-Polyamine-Organocation (APC) TCDB:2.A.3.8.1
   L-proline [extracellular space] + L-valine [cytoplasm] <-> L-valine [extracellular space] + L-proline [cytoplasm]
   Genes: SLC7A5 [HGNC:11063]
   Evidence: PMID 14770309, 14770310

998. Amino Acid-Polyamine-Organocation (APC) TCDB:2.A.3.8.1
   L-threonine [cytoplasm] + L-proline [extracellular space] <-> L-threonine [extracellular space] + L-proline [cytoplasm]
   Genes: SLC7A5 [HGNC:11063]
   Evidence: PMID 14770309, 14770310

999. Y+LAT2 Utilized transport
   sodium(1+) [extracellular space] + L-serine [extracellular space] + L-proline [cytoplasm] -> sodium(1+) [cytoplasm] + L-serine [cytoplasm] + L-proline [extracellular space]
   Genes: SLC7A6 [HGNC:11064]
   Evidence: PMID 14770309, 14770310

1000. Y+LAT2 Utilized transport
   sodium(1+) [extracellular space] + L-proline [extracellular space] + L-tryptophan [cytoplasm] -> sodium(1+) [cytoplasm] + L-tryptophan [extracellular space] + L-proline [cytoplasm]
   Genes: SLC7A6 [HGNC:11064]
   Evidence: PMID 14770309, 14770310

1001. Y+LAT2 Utilized transport
   sodium(1+) [extracellular space] + L-tryptophan [extracellular space] + L-proline [cytoplasm] -> sodium(1+) [cytoplasm] + L-proline [extracellular space] + L-tryptophan [cytoplasm]
   Genes: SLC7A6 [HGNC:11064]
   Evidence: PMID 14770309, 14770310

1002. Y+LAT2 Utilized transport
   sodium(1+) [extracellular space] + L-proline [extracellular space] + L-phenylalanine [cytoplasm] -> sodium(1+) [cytoplasm] + L-phenylalanine [extracellular space] + L-proline [cytoplasm]
   Genes: SLC7A6 [HGNC:11064]
   Evidence: PMID 14770309, 14770310

1003. Y+LAT2 Utilized transport
   sodium(1+) [extracellular space] + L-phenylalanine [extracellular space] + L-tryptophan [cytoplasm] -> sodium(1+) [cytoplasm] + L-tryptophan [extracellular space] + L-phenylalanine [cytoplasm]
   Genes: SLC7A6 [HGNC:11064]
   Evidence: PMID 14770309, 14770310

1004. Y+LAT2 Utilized transport
   sodium(1+) [extracellular space] + L-tryptophan [extracellular space] + L-phenylalanine [cytoplasm] -> sodium(1+) [cytoplasm] + L-phenylalanine [extracellular space] + L-tryptophan [cytoplasm]
   Genes: SLC7A6 [HGNC:11064]
   Evidence: PMID 14770309, 14770310

1005. Y+LAT2 Utilized transport
   sodium(1+) [extracellular space] + L-phenylalanine [extracellular space] + L-tyrosine [cytoplasm] -> sodium(1+) [cytoplasm] + L-tyrosine [extracellular space] + L-phenylalanine [cytoplasm]
   Genes: SLC7A6 [HGNC:11064]
   Evidence: PMID 14770309, 14770310

1006. Y+LAT2 Utilized transport
   sodium(1+) [extracellular space] + L-tyrosine [extracellular space] + L-phenylalanine [cytoplasm] -> sodium(1+) [cytoplasm] + L-phenylalanine [extracellular space] + L-tyrosine [cytoplasm]
   Genes: SLC7A6 [HGNC:11064]
   Evidence: PMID 14770309, 14770310

1007. Y+LAT2 Utilized transport
   sodium(1+) [extracellular space] + L-phenylalanine [extracellular space] + L-proline [cytoplasm] -> sodium(1+) [cytoplasm] + L-proline [extracellular space] + L-phenylalanine [cytoplasm]
   Genes: SLC7A6 [HGNC:11064]
   Evidence: PMID 14770309, 14770310

1008. Y+LAT2 Utilized transport
   sodium(1+) [extracellular space] + L-valine [extracellular space] + L-phenylalanine [cytoplasm] -> sodium(1+) [cytoplasm] + L-phenylalanine [extracellular space] + L-valine [cytoplasm]
   Genes: SLC7A6 [HGNC:11064]
   Evidence: PMID 14770309, 14770310

1009. Y+LAT2 Utilized transport
   sodium(1+) [extracellular space] + L-phenylalanine [extracellular space] + L-valine [cytoplasm] -> sodium(1+) [cytoplasm] + L-valine [extracellular space] + L-phenylalanine [cytoplasm]
   Genes: SLC7A6 [HGNC:11064]
   Evidence: PMID 14770309, 14770310

1010. Y+LAT2 Utilized transport
   sodium(1+) [extracellular space] + L-threonine [extracellular space] + L-phenylalanine [cytoplasm] -> sodium(1+) [cytoplasm] + L-threonine [cytoplasm] + L-phenylalanine [extracellular space]
   Genes: SLC7A6 [HGNC:11064]
   Evidence: PMID 14770309, 14770310

1011. Y+LAT2 Utilized transport
   sodium(1+) [extracellular space] + L-threonine [cytoplasm] + L-phenylalanine [extracellular space] -> sodium(1+) [cytoplasm] + L-threonine [extracellular space] + L-phenylalanine [cytoplasm]
   Genes: SLC7A6 [HGNC:11064]
   Evidence: PMID 14770309, 14770310

1012. transport of L-Asparagine into the cell and efflux of L-Phenylalanine out of the cell by LAT2 on the basolateral surfaces of kidney and intestine.
   L-asparagine [extracellular space] + L-phenylalanine [cytoplasm] -> L-asparagine [cytoplasm] + L-phenylalanine [extracellular space]
   Genes: SLC7A8 [HGNC:11066] and SLC3A2 [HGNC:11026]
   Evidence: PMID 10574970, 18195088
   Note: higer affinity for small neutral amino acids that LAT1, functions as exchanger (antiport system), at the basolateral surface of memebranes in transporting epithelia. Localized in the proximal tubule of kidney, small intestine. Lesser expression in ivary, placenta and brain. Heterodimerization with CD-98 for traficking of the complex to the mebrane. (Pflugers Arch-Eur J Physiol (2000) 440:503-512 DOI 10.1007/s00420000274).

1013. transport of L-Phenylalanine into the intestinal cells by ATB0 transporter
   2 sodium(1+) [extracellular space] + chloride [extracellular space] + L-phenylalanine [extracellular space] -> 2 sodium(1+) [cytoplasm] + chloride [cytoplasm] + L-phenylalanine [cytoplasm]
   Genes: SLC6A14 [HGNC:11047]
   Evidence: PMID 18195088
   Note: ATB0 is both sodium and chloride coupled, with reaction stoichiometry 2Na+:1cl:1amino acid. The transporter is localted in the intestine, has a broad substrate specificity (both neutral and cationic amino acids), but is not involved in the transport of aspartate, glutamate and proline (PMID:18195088).

1014. transport of L-Cysteine into the cell and efflux of L-Phenylalanine out of the cell by LAT2 on the basolateral surfaces of kidney and intestine.
   L-cysteine [extracellular space] + L-phenylalanine [cytoplasm] -> L-cysteine [cytoplasm] + L-phenylalanine [extracellular space]
   Evidence: PMID 10574970, 18195088
   Note: higer affinity for small neutral amino acids that LAT1, functions as exchanger (antiport system), at the basolateral surface of memebranes in transporting epithelia. Localized in the proximal tubule of kidney, small intestine. Lesser expression in ivary, placenta and brain. Heterodimerization with CD-98 for traficking of the complex to the mebrane. (Pflugers Arch-Eur J Physiol (2000) 440:503-512 DOI 10.1007/s00420000274).

1015. transport of Phenylalanine by y+LAT1 or y+LAT2 with co-transporter of h in small intestine and kidney
   H+ [extracellular space] + L-argininium(1+) [cytoplasm] + L-phenylalanine [extracellular space] -> H+ [cytoplasm] + L-argininium(1+) [extracellular space] + L-phenylalanine [cytoplasm]
   Genes: (SLC3A2 [HGNC:11026] and SLC7A6 [HGNC:11064]) or (SLC3A2 [HGNC:11026] and SLC7A7 [HGNC:11065])
   Evidence: PMID 11546643, 18195088
   Note: y+LAT1 and y+LAT2 transporters requires CD98 for sequesterization to the plasma membrane. Acts as an amino acid exchanger, with influx of neutral aminoa acids and efflux of cationic amino acid, requires Na+ for optimal activity. Can also operate with H+ in absence of Na+ (PMID: 11546643).

1016. transport of L-Isoleucine into the cell and efflux of L-Phenylalanine out of the cell by LAT2 on the basolateral surfaces of kidney and intestine.
   L-isoleucine [extracellular space] + L-phenylalanine [cytoplasm] -> L-phenylalanine [extracellular space] + L-isoleucine [cytoplasm]
   Evidence: PMID 10574970, 18195088
   Note: higer affinity for small neutral amino acids that LAT1, functions as exchanger (antiport system), at the basolateral surface of memebranes in transporting epithelia. Localized in the proximal tubule of kidney, small intestine. Lesser expression in ivary, placenta and brain. Heterodimerization with CD-98 for traficking of the complex to the mebrane. (Pflugers Arch-Eur J Physiol (2000) 440:503-512 DOI 10.1007/s00420000274).

1017. transport of L-Threonine into the cell and efflux of L-Phenylalanine out of the cell by LAT2 on the basolateral surfaces of kidney and intestine.
   L-threonine [extracellular space] + L-phenylalanine [cytoplasm] -> L-threonine [cytoplasm] + L-phenylalanine [extracellular space]
   Evidence: PMID 10574970, 18195088
   Note: higer affinity for small neutral amino acids that LAT1, functions as exchanger (antiport system), at the basolateral surface of memebranes in transporting epithelia. Localized in the proximal tubule of kidney, small intestine. Lesser expression in ivary, placenta and brain. Heterodimerization with CD-98 for traficking of the complex to the mebrane. (Pflugers Arch-Eur J Physiol (2000) 440:503-512 DOI 10.1007/s00420000274).

1018. Amino Acid-Polyamine-Organocation (APC) TCDB:2.A.3.8.1
   L-threonine [cytoplasm] + L-tryptophan [extracellular space] <-> L-threonine [extracellular space] + L-tryptophan [cytoplasm]
   Genes: SLC7A5 [HGNC:11063] and SLC3A2 [HGNC:11026]
   Evidence: PMID 14770309, 14770310

1019. L-threonine  via sodium symport
   sodium(1+) [extracellular space] + L-threonine [extracellular space] -> sodium(1+) [cytoplasm] + L-threonine [cytoplasm]
   Genes: SLC6A14 [HGNC:11047] or SLC38A1 [HGNC:13447] or SLC38A2 [HGNC:13448] or (ACE2 [HGNC:13557] and SLC6A19 [HGNC:27960]) or (SLC6A19 [HGNC:27960] and CLTRN [HGNC:29437])
   Evidence: PMID 10747860, 10891391, 10930503, 11325958

1020. Amino Acid-Polyamine-Organocation (APC) TCDB:2.A.3.8.1
   L-threonine [cytoplasm] + L-tyrosine [extracellular space] <-> L-threonine [extracellular space] + L-tyrosine [cytoplasm]
   Genes: SLC7A5 [HGNC:11063] and SLC3A2 [HGNC:11026]
   Evidence: PMID 14770309, 14770310

1021. Amino Acid-Polyamine-Organocation (APC) TCDB:2.A.3.8.1
   L-threonine [cytoplasm] + L-valine [extracellular space] <-> L-threonine [extracellular space] + L-valine [cytoplasm]
   Genes: SLC7A5 [HGNC:11063]
   Evidence: PMID 14770309, 14770310

1022. Y+LAT2 Utilized transport
   sodium(1+) [extracellular space] + L-threonine [extracellular space] + L-tryptophan [cytoplasm] -> sodium(1+) [cytoplasm] + L-threonine [cytoplasm] + L-tryptophan [extracellular space]
   Genes: SLC7A6 [HGNC:11064]
   Evidence: PMID 14770309, 14770310

1023. Y+LAT2 Utilized transport
   sodium(1+) [extracellular space] + L-threonine [cytoplasm] + L-tryptophan [extracellular space] -> sodium(1+) [cytoplasm] + L-threonine [extracellular space] + L-tryptophan [cytoplasm]
   Genes: SLC7A6 [HGNC:11064]
   Evidence: PMID 14770309, 14770310

1024. Y+LAT2 Utilized transport
   sodium(1+) [extracellular space] + L-threonine [extracellular space] + L-tyrosine [cytoplasm] -> sodium(1+) [cytoplasm] + L-threonine [cytoplasm] + L-tyrosine [extracellular space]
   Genes: SLC7A6 [HGNC:11064]
   Evidence: PMID 14770309, 14770310

1025. Y+LAT2 Utilized transport
   sodium(1+) [extracellular space] + L-threonine [cytoplasm] + L-tyrosine [extracellular space] -> sodium(1+) [cytoplasm] + L-threonine [extracellular space] + L-tyrosine [cytoplasm]
   Genes: SLC7A6 [HGNC:11064]
   Evidence: PMID 14770309, 14770310

1026. Y+LAT2 Utilized transport
   sodium(1+) [extracellular space] + L-threonine [extracellular space] + L-proline [cytoplasm] -> sodium(1+) [cytoplasm] + L-threonine [cytoplasm] + L-proline [extracellular space]
   Genes: SLC7A6 [HGNC:11064]
   Evidence: PMID 14770309, 14770310

1027. Y+LAT2 Utilized transport
   sodium(1+) [extracellular space] + L-proline [extracellular space] + L-tyrosine [cytoplasm] -> sodium(1+) [cytoplasm] + L-tyrosine [extracellular space] + L-proline [cytoplasm]
   Genes: SLC7A6 [HGNC:11064]
   Evidence: PMID 14770309, 14770310

1028. Y+LAT2 Utilized transport
   sodium(1+) [extracellular space] + L-tyrosine [extracellular space] + L-proline [cytoplasm] -> sodium(1+) [cytoplasm] + L-proline [extracellular space] + L-tyrosine [cytoplasm]
   Genes: SLC7A6 [HGNC:11064]
   Evidence: PMID 14770309, 14770310

1029. Y+LAT2 Utilized transport
   sodium(1+) [extracellular space] + L-proline [extracellular space] + L-valine [cytoplasm] -> sodium(1+) [cytoplasm] + L-valine [extracellular space] + L-proline [cytoplasm]
   Genes: SLC7A6 [HGNC:11064]
   Evidence: PMID 14770309, 14770310

1030. Y+LAT2 Utilized transport
   sodium(1+) [extracellular space] + L-valine [extracellular space] + L-proline [cytoplasm] -> sodium(1+) [cytoplasm] + L-proline [extracellular space] + L-valine [cytoplasm]
   Genes: SLC7A6 [HGNC:11064]
   Evidence: PMID 14770309, 14770310

1031. Y+LAT2 Utilized transport
   sodium(1+) [extracellular space] + L-threonine [cytoplasm] + L-proline [extracellular space] -> sodium(1+) [cytoplasm] + L-threonine [extracellular space] + L-proline [cytoplasm]
   Genes: SLC7A6 [HGNC:11064]
   Evidence: PMID 14770309, 14770310

1032. aspartate intake by system ASCT-1 transporter
   sodium(1+) [extracellular space] + L-aspartate(1-) [extracellular space] + L-proline [cytoplasm] -> sodium(1+) [cytoplasm] + L-aspartate(1-) [cytoplasm] + L-proline [extracellular space]
   Genes: SLC1A4 [HGNC:10942]
   Evidence: PMID 11824937, 14502423
   Note: ASCT-1 transport system operates at the basolateral surface, acts as an amino acid exchanger. Preferred substrates are small neutral amino acids, however shown to have transport proline and hydroxy-proline. At acidic ph also transports aspartate and glutamate. the ASCT-1 operates in a similar mechanism as ASCT-2.

1033. transport of L-Proline by the apical IMINO amino acid transporters in kidney and intestine
   2 sodium(1+) [extracellular space] + chloride [extracellular space] + L-proline [extracellular space] -> 2 sodium(1+) [cytoplasm] + chloride [cytoplasm] + L-proline [cytoplasm]
   Genes: CLTRN [HGNC:29437] and SLC6A20 [HGNC:30927]
   Evidence: PMID 16052352, 15632147, 18195088, 18400692, 19657969
   Note: IMINO transporter is suggested to be a candidate for iminoglycinuria (PMID: 16052352). Associted with collectrin in kidney.

1034. Y+LAT2 Utilized transport
   sodium(1+) [extracellular space] + L-threonine [extracellular space] + L-valine [cytoplasm] -> sodium(1+) [cytoplasm] + L-threonine [cytoplasm] + L-valine [extracellular space]
   Genes: SLC7A6 [HGNC:11064]
   Evidence: PMID 14770309, 14770310

1035. Y+LAT2 Utilized transport
   sodium(1+) [extracellular space] + L-threonine [cytoplasm] + L-valine [extracellular space] -> sodium(1+) [cytoplasm] + L-threonine [extracellular space] + L-valine [cytoplasm]
   Genes: SLC7A6 [HGNC:11064]
   Evidence: PMID 14770309, 14770310

1036. Major Facilitator(MFS) TCDB:2.A.1.44.1
   L-threonine [extracellular space] <-> L-threonine [cytoplasm]
   Genes: SLC43A1 [HGNC:9225]
   Evidence: PMID 10049700, 10574970, 11389679, 11557028, 11564694, 12824232, 12930836, 14574404, 16288981, 911815

1037. Amino Acid-Polyamine-Organocation (APC) TCDB:2.A.3.8.15
   L-threonine [cytoplasm] + L-lysinium(1+) [extracellular space] -> L-threonine [extracellular space] + L-lysinium(1+) [cytoplasm]
   Genes: SLC7A9 [HGNC:11067]
   Evidence: PMID 14770309, 14770310

1038. Transport of L-Threonine into the intestinal cells by ATB0 transporter
   2 sodium(1+) [extracellular space] + L-threonine [extracellular space] + chloride [extracellular space] -> 2 sodium(1+) [cytoplasm] + L-threonine [cytoplasm] + chloride [cytoplasm]
   Genes: SLC6A14 [HGNC:11047]
   Evidence: PMID 18195088
   Note: ATB0 is both sodium and chloride coupled, with reaction stoichiometry 2Na+:1cl:1amino acid. The transporter is localted in the intestine, has a broad substrate specificity (both neutral and cationic amino acids), but is not involved in the transport of aspartate, glutamate and proline (PMID:18195088).

1039. L-valine transport via diffusion (extracellular to cytosol)
   L-valine [extracellular space] <-> L-valine [cytoplasm]
   Genes: SLC43A2 [HGNC:23087] or SLC43A1 [HGNC:9225]
   Evidence: PMID 12930836, 14624363, 15659399

1040. Amino Acid-Polyamine-Organocation (APC) TCDB:2.A.3.8.1
   L-tryptophan [extracellular space] + L-valine [cytoplasm] <-> L-valine [extracellular space] + L-tryptophan [cytoplasm]
   Genes: SLC7A5 [HGNC:11063] and SLC3A2 [HGNC:11026]
   Evidence: PMID 14770309, 14770310

1041. L-tryptophan transport
   L-tryptophan [extracellular space] <-> L-tryptophan [cytoplasm]
   Genes: SLC16A10 [HGNC:17027] or SLC36A4 [HGNC:19660]
   Evidence: PMID 16415531, 21097500, 21501141, 24653705
   Note: TRPt rxn in recon 1 needs to be modified for GPR. PAT4 is a high-affinity/low-capacity non-proton-coupled amino acid transporter, ubiquitously expressed. Mediates facilitated diffusion mechanism for proline, tryptophan, alanine.

1042. Amino Acid-Polyamine-Organocation (APC) TCDB:2.A.3.8.1
   L-tryptophan [extracellular space] + L-tyrosine [cytoplasm] <-> L-tyrosine [extracellular space] + L-tryptophan [cytoplasm]
   Genes: SLC7A5 [HGNC:11063]
   Evidence: PMID 14770309, 14770310

1043. Y+LAT2 Utilized transport
   sodium(1+) [extracellular space] + L-tyrosine [extracellular space] + L-tryptophan [cytoplasm] -> sodium(1+) [cytoplasm] + L-tryptophan [extracellular space] + L-tyrosine [cytoplasm]
   Genes: SLC7A6 [HGNC:11064]
   Evidence: PMID 14770309, 14770310